Pathway: protoheme biosynthesis
Organism: Porphyromonas gingivalis (strain ATCC 33277 / DSM 20709 / CIP 103683 / JCM 12257 / NCTC 11834 / 2561)

Class: Porphyrin-containing compound metabolism

Sub-pathway: protoheme from protoporphyrin-IX
Step 1 of 1: Ferrochelatase, gene hemH (PGN_0240), UniProt B2RHB4, EC 4.98.1.1
  heme b + 2 H(+) = protoporphyrin IX + Fe(2+) [RHEA:22584]
  Location: Cytoplasm
  Evidence for the pathway: by sequence model
